Organism: Pseudomonas aeruginosa PAO1
Location: Unknown
General function: oxidation-reduction process
Specific function: peroxidase activity, heme binding

Gene Ontology:
Function: peroxidase activity; heme binding
Process: oxidation-reduction process

Protein: hypothetical protein (PA2765)